6F-alpha-D-Galactosylsucrose
KEGG compound C03848
Also called: Planteose

[Properties]
  Formula: C18H32O16
  Exact mass: 504.1690
  Mol weight: 504.44

[Reactions]
  UDP-alpha-D-galactose + Sucrose <=> UDP + 6F-alpha-D-Galactosylsucrose (R00809, EC 2.4.1.167)

[Comment]
  Same as: G09080

[Cross-references]
  CAS: 470-57-5
  PubChem: 6585
  KNApSAcK: C00001144
  NIKKAJI: J12.018I
